Class: protein

Ligands:
1. AIM-1290 (inhibitor, inhibition; pIC50 5.7; plasmodium falciparum; PfGGPPS enzymatic activity; PMID 33766764)
2. AIM-1290 (pIC50 7.1; plasmodium falciparum; PMID 33766764)
3. MMV019313 (pEC50 6.6; plasmodium falciparum w2; PMID 29276048)
4. MMV019313 (pEC50 6.7; plasmodium falciparum dd2; PMID 29276048)

Target: Plasmodium falciparum bifunctional farnesyl/geranylgeranyl diphosphate synthase
Family: Isoprenoid biosynthesis enzymes